# AaeR regulon

Organism: Escherichia coli K-12 MG1655
Source: RegulonDB 14.5
Regulator type: transcription factor
Targets: 3 genes (3 activated, 0 repressed, 0 both)
Site symmetry: inverted-repeat

Based on Genomic SELEX screening it was suggested that AaeR could regulate genes involved in biofilm formation and genes encoding several TFs, such as NimR, Rob, SlyA, YcaN, YgaV, and YneJ . However, in the presence of some hydroxylated and nonhydroxylated aromatic carboxylic acids, such asp-hyroxybenzoic acid (pHBA), salicylate, benzoate, and 1-naphthoate, AaeR binds an intergenic region of its own gene (aaeR) and the aaeXAB operon to activate this operon . AaeR mutants have been shown to require alternative expression of AaeA and AaeB to reverse the resulting pHBA sensitivity . AaeR is a member of the LysR family of transcriptional regulators . AaeR is thought to be a virulence regulator that is activated by quorum sensing, and to be involved in activation of expression of LEE (locus of enterocyte effacement) pathogenicity genes in enterohemorrhagic and enteropathogenic E. coli. In virulent E.

Regulated transcription units and genes:
- aaeXAB (promoter aaeXp): aaeX, DUF1656 domain-containing protein AaeX; aaeA, aromatic carboxylic acid efflux pump membrane fusion protein; aaeB, aromatic carboxylic acid efflux pump subunit AaeB
    activator; weak evidence (high-throughput genomic selex-chip evidence; gene expression analysis). PMID 34220787

Encoded by: aaeR
Also called: YhcS; AaeR; QseA; quorum sensing transcriptional regulator of LYSR-type; LysR-type transcriptional regulator AaeR
Active forms: AaeR
